Curated chemical-gene interactions, Comparative Toxicogenomics Database
Organism: Pediculus humanus capitis

The compound results in decreased activity of protein:
- ACHE (PMID 11841371)

Compound: Carbaryl (MeSH D012721)
